Relations of Homo sapiens GCFC2 in Comparative Toxicogenomics Database, through Pathway Commons
This database curates links between chemicals and genes. Its gene-to-gene pairs are inferred by rule, often only because both genes are linked to the same chemical, so the cited papers may not show a direct effect.

GCFC2 has its state changed by OGA.
GCFC2 is affected by 17beta-hydroxy-5alpha-androstan-3-one [PMID 29581250]; 4,4'-sulfonyldiphenol [PMID 31601247]; Aflatoxin B2 alpha [PMID 30157460]; Arsenic [PMID 25304211]; FR900359 [PMID 37730182]; Manganese [PMID 17175027]; N(alpha)-methyl-L-tryptophan [PMID 31054353]; Resveratrol [PMID 23557933]; Vitamin E [PMID 19244175]; all-trans-retinoic acid [PMID 33167477]; benzo[a]pyrene [PMID 27901495]; cadmium atom [PMID 35301059]; caffeine [PMID 35688186]; cyclosporin A [PMID 25562108]; diazinon [PMID 22964155]; enzyme inhibitor [PMID 23301498]; fulvestrant [PMID 31601247]; ivermectin [PMID 32959892]; manganese(II) chloride [PMID 17175027]; methyl methanesulfonate [PMID 23649840]; ochratoxin A [PMID 19287073]; quercetin [PMID 21632981]; sunitinib [PMID 31533062]; tanespimycin [PMID 31370342]; vorinostat [PMID 27188386].